Relations of Homo sapiens PTGES3L-AARSD1 in Comparative Toxicogenomics Database, through Pathway Commons

PTGES3L-AARSD1 is affected by bisphenol A [PMID 29275510]; caffeine [PMID 35688186]; doxorubicin [PMID 29803840]; ethylparaben [PMID 37690743]; iron dichloride [PMID 35984750]; ivermectin [PMID 32959892]; urethane [PMID 28818685].